Glycerophospholipid metabolism in Salinibacter ruber (strain DSM 13855 / M31)

Class: Membrane lipid metabolism

Member: Glycerol-3-phosphate dehydrogenase [NAD(P)+] 1, gene gpsA1 (SRU_1473), UniProt Q2S2I4, EC 1.1.1.94
  dihydroxyacetone phosphate + NADH + H(+) => sn-glycerol 3-phosphate + NAD(+) [RHEA:11092]
  dihydroxyacetone phosphate + NADPH + H(+) => sn-glycerol 3-phosphate + NADP(+) [RHEA:11096]
  Location: Cytoplasm
  Evidence for the pathway: by sequence model
Member: Glycerol-3-phosphate dehydrogenase [NAD(P)+] 2, gene gpsA2 (SRU_1481), UniProt Q2S2H6, EC 1.1.1.94
  dihydroxyacetone phosphate + NADH + H(+) => sn-glycerol 3-phosphate + NAD(+) [RHEA:11092]
  dihydroxyacetone phosphate + NADPH + H(+) => sn-glycerol 3-phosphate + NADP(+) [RHEA:11096]
  Location: Cytoplasm
  Evidence for the pathway: by sequence model
